Organisms with evidence: Glycine max, Chlamydomonas reinhardtii
Source: PlantCyc 17.0

Reactions in order:
1. (S)-(+)-allantoin [out] + H+ [out] => (S)-(+)-allantoin [in] + H+ [in]
   no enzyme is linked to this step in the database
2. (S)-(+)-allantoin + H2O => H+ + allantoate (EC 3.5.2.5)
   enzyme: allantoinase [Robinia pseudoacacia], encoded by RpALN. Note: A cDNA encoding the enzyme allantoinase (allantion amidohydrolase) was isolated screening a cDNA library of black locust (Robinia pseudacacia) seedlings. The function of the enzyme was confirmed via genetic complementation of a yeast mutant deficient in allantoin hydrolysis. The gene was highly expressed in the cambial region of the tree as well as in spring and fall, which has been discussed as indication for the involvement of this enzyme in nitrogen mobilization (Yang et al. 2004 - 14976234).
   enzyme: allantoinase [Glycine max], gene not recorded; located in endoplasmic reticulum; evidence: PMID 8290630. Note: This enzyme is heat stable.
   enzyme: allantoinase [Arabidopsis thaliana], encoded by AT4G04955
3. 2 H+ + allantoate + H2O => (S)-ureidoglycine + ammonium + CO2 (EC 3.5.3.9)
   enzyme: allantoate amidohydrolase [Arabidopsis thaliana], encoded by AT4G20070; evidence: PMID 16496096, 19935661, 18065556. Note: The cDNA encoding allantoate amidohydrolase was isolated from Arabidopsis thaliana. The enzyme was initially reported to catalyzes the conversion of allantoate to yield (S)-ureidoglycolate via a (-)-ureidoglycine, but a later study showed that the enzyme catalyzes only the first part - conversion of allantoate to a (-)-ureidoglycine The function of the gene was confirmed by complementation of Saccharomyces cerevisiae YIR029W mutants, blocked in allantoate degradation. Mutants with T-DNA insertions in AT4G20070, the gene encoding the enzyme, showed normal growth on standard medium, but growth was completely blocked when the sole N source was allantoin. The enzyme was expressed in all tissues indicating a vital role in metabolism. It was proposed that the enzyme is involved in the purine salvage pathway through ureide biosynthesis and degradation. The gene was subsequently cloned, expressed in planta in the form of several StrepII-tagged variants, and highly purified from leaf extracts. The enzyme requires Mn2+ and exists as a homodimer.
   enzyme: allantoate amidohydrolase [Phaseolus vulgaris], gene not recorded; activated by phenylhydrazine (allosteric); inhibited by EDTA; evidence: PMID 17594111. Note: An allantoate degrading enzyme has been partially purified from developing fruits of Phaseolus vulgaris, and is the first such enzyme to be purified from a plant. The enzyme, which was purified 22-fold, produced ammonia and not urea, suggesting that it is an allantoate amidohydrolase. Surprisingly, ammonia was found in low amounts, about 10% of the amount of (S)-ureidoglycolate produced. The reason for this in not known. Enzymatic activity depended on phenylhydrazine,which acted as an activator at low concentrations. EDTA inhibited activity completely, and this inhibition was reversed by manganese, suggesting Mn2+ is a cofactor.
   enzyme: allantoate amidohydrolase [Glycine max], gene not recorded; evidence: PMID 10944160, 15020640. Note: As part of the allantoin degradation pathway, allantoate can be converted to S-(-)-ureidoglycolate in two routes. In one route (EC 3.5.3.4) the nitrogen is liberated as urea and in the other (EC 3.5.3.9) it is liberated as ammonia (the later route is performed in two steps, via the intermediate a (-)-ureidoglycine). There has been an ongoing debate which of these routes are used by plants, and specifically by Glycine max. Early reports found that different cultivars were utilizing different routes [PMID 16664492, 16664133, 16665292, 16666035, 10944160]. However, a later study concluded that the previous investigations may have been misled by side effects of the enzyme inhibitor used, and that both cultivars were utilizing the same degradation pathway. In both cases the route from allantoate to S-(-)-ureidoglycolate involved the production of ammonia, while urea was produced later in the pathway, by the EC 4.3.2.3.
4. (S)-ureidoglycine + H2O => (S)-ureidoglycolate + ammonium (EC 3.5.3.26)
   enzyme: ureidoglycine aminohydrolase [Arabidopsis thaliana], encoded by UGlyAH (AT4G17050); located in endoplasmic reticulum; evidence: PMID 19935661. Note: The UGlyAH gene, encoding ureidoglycine aminohydrolase, has been discovered based on its functional association with the AT4G20070 gene and possession of a predicted ER targeting sequence. The gene was cloned, expressed and purified. The purified protein showed no activity with allantoate as substrate, but when combined with allantoate amidohydrolase, the ammonium release was accelerated, and stoichiometric amounts of (S)-ureidoglycolate were generated. When ureidoglycolate amidohydrolase was also added to the mixture, allantoate was completely hydrolyzed to glyoxylate and ammonia without a urea intermediate, confirming that UGlyAH encodes an enzyme that converts a (-)-ureidoglycine to (S)-ureidoglycolate.
5. 2 H+ + H2O + (S)-ureidoglycolate => 2 ammonium + CO2 + glyoxylate (EC 3.5.1.116)
   enzyme: ureidoglycolate amidohydrolase [Phaseolus vulgaris], gene not recorded; inhibited by glyoxylate (competitive), glycolate; evidence: PMID 1910298, 15627697. Note: As part of the allantoin degradation pathway, (S)-ureidoglycolate can be converted to glyoxylate in two routes. In one route (EC 3.5.3.19) the nitrogen is liberated as ammonia, and in the other (EC 4.3.2.3) it is liberated as urea. Both activities have been described in plants. Phaseolus vulgaris was shown to utilze the route that produces ammonia instead of urea. The enzyme catalyzing this reaction, ureidoglycolate amidohydrolase, was isolated from developing fruits and purified 48-fold. The enzyme requires Mn2+ and is located in peroxisomes. In the presence of Mn2+ the activity was stable up to temperatures of 60 degrees C. The enzyme was subsequently studies by other researchers, who found that it was a small enzyme with molecular mass of 13.5 kDa. This contradicts the earlier characterization of the enzyme, which described it as a 300 kDa enzyme.
   enzyme: ureidoglycolate amidohydrolase [Arabidopsis thaliana], encoded by AT5G43600; located in endoplasmic reticulum; evidence: PMID 19935661. Note: A candidate gene encoding a ureidoglycolate amidohydrolase in the Arabidopsis thaliana genome was identified by its similarity to the AT4G20070 gene (encoding allantoate amidohydrolase) and its possession of an endoplasmic reticulum signal peptide. The AT5G43600 gene was cloned, expressed and purified. The purified enzyme was active in in vitro assays, hydrolyzing (S)-ureidoglycolate but not allantoate, and releasing 2 mol ammonia and 1 mol glyoxylate per mol (S)-ureidoglycolate. R-ureidoglycolate is not a substrate.
   enzyme: ureidoglycolate amidohydrolase [Glycine max], gene not recorded; evidence: PMID 16666035. Note: An enzyme complex was isolated from Glycine max, consisting of allantoate amidohydrolase and ureidoglycolate amidohydrolase. The authors found that no urea was produced by the enzyme, and thus proposed a new enzymatic activity for the conversion of S-(-)-ureidoglycolate to glyoxylate with concomitant production of ammonia - allantoate amidohydrolase. The enzyme had a Km of 85 micromolar for S-(-)-ureidoglycolate.

Genes (5): RpALN, AT4G04955, AT4G20070, UGlyAH, AT5G43600

Pathway name: allantoin degradation to glyoxylate II

Identifier: PWY-5692
Pathway class: Allantoin Degradation
Part of: superpathway of allantoin degradation in plants
Sub-pathways: allantoin degradation to ureidoglycolate II (ammonia producing)
Linked pathways: glyoxylate -> glycolate and glyoxylate degradation II
Expected taxonomic range: Viridiplantae
References: PMID 19935661, 16666035, 15020640

Summary:
As part of the allantoin degradation pathway, allantoate can be converted to S-ureidoglycolate in two routes. In one route (EC 3.5.3.4) the nitrogen is liberated as urea and in the other (EC 3.5.3.9) it is liberated as ammonia (the later route is performed in two steps, via the intermediate a (-)-ureidoglycine). In addition, there are two possible routes from S-ureidoglycolate to glyoxylate: In one route (EC 4.3.2.3) nitrogen is liberated as urea, and the other (EC 3.5.3.19) it is liberated as ammonia. There has been an ongoing debate which of these routes is used by the soy bean plant Glycine max. Early reports found that different cultivars were utilizing different routes [PMID 16664492, 16664133, 16665292, 16666035, 10944160]. Specifically, [PMID 16666035] reported that this plant is the first organism in which the whole pathway proceeds without production of urea, and this pathway is described here. It should be noted that a later study questioned this statement, suggesting that the previous investigations may have been misled by side effects of the enzyme inhibitor used. That study proposed that both cultivars are utilizing the same degradation pathway, in which the route from allantoate to S-ureidoglycolate involves the production of ammonia, while the conversion of S-ureidoglycolate to glyoxylate was carried out by EC 4.3.2.3, resulting in production of urea [PMID 15020640] (see allantoin degradation to glyoxylate III).
